# Protein phosphatase 1L (gene PPM1L, UniProt Q5SGD2, HMDBP08799, locus 3q26.1); also called PP2C-epsilon, Protein phosphatase 1-like, Protein phosphatase 2C isoform epsilon

Organism: Homo sapiens
EC: 3.1.3.16
Location: Membrane; Single-pass type I membrane protein (Potential)
General function: Involved in catalytic activity
Specific function: Acts as a suppressor of the SAPK signaling pathways by associating with and dephosphorylating MAP3K7/TAK1 and MAP3K5, and by attenuating the association between MAP3K7/TAK1 and MAP2K4 or MAP2K6.
Domains: PP2C (PF00481)

## Reactions
A phosphoprotein + Water = a protein + Phosphate (experimental data)

## Associated metabolites
Magnesium; Manganese; Water; Phosphate

## Gene Ontology
Biological process: phospholipid metabolic process; small molecule metabolic process; sphingolipid biosynthetic process; protein dephosphorylation; MAPK cascade; transmembrane receptor protein serine/threonine kinase signaling pathway
Cellular component: endoplasmic reticulum membrane; integral to membrane
Component: protein complex; macromolecular complex; protein serine/threonine phosphatase complex
Function: phosphoric ester hydrolase activity; phosphoprotein phosphatase activity; phosphatase activity; protein serine/threonine phosphatase activity; hydrolase activity; hydrolase activity, acting on ester bonds; catalytic activity
Molecular function: protein serine/threonine phosphatase activity; metal ion binding
Process: cellular metabolic process; phosphorus metabolic process; phosphate metabolic process; dephosphorylation; protein amino acid dephosphorylation; metabolic process

## References
PMID 14702039, PMID 15489334, PMID 17456047, PMID 15560375